Diagram of EGFR signaling pathway showing impact of gefitinib and erlotinib on EGFR downstream signaling proteins
Differential Effects of Tyrosine Kinase Inhibitors on Normal and Oncogenic EGFR Signaling and Downstream Effectors. Youngjoo Kim, et al. Mol Cancer Res. ;13(4):765-774. PMC4398619, Figure 5

Text mining of the figure suggests these Homo sapiens genes: SRC, CBL, STAT3, GRB2
